Organism: Homo sapiens

Regulation collected from pathway and interaction resources:
- Signalling regulators without a cited paper, each activates [this gene product]: PRSS1 [Wang]
- FOXP3 (Forkhead box protein P3) regulates transcription of [this gene product] [HTRIdb; PMID 20554955]
- Small molecules without a cited paper, each acts on [this gene product]: 387447 [CancerDrugsDB]
- Binding partners, no direction known: MMP9 [HINT, HPRD; PMID 9261109, 9578462]

Intercellular roles and location: ecm regulator, extracellular, intracellular, ligand, receptor, secreted, secreted enzyme, secreted peptidase

Target: PRSS2
Identifier: P07478
Protein name: Trypsin-2